PTGDR
Type: protein
Organism: Homo sapiens
Identifier: Q13258
Protein name: Prostaglandin D2 receptor

Targets:
- PTGDR up-regulates the activity of GNA15 by binding. PMID 37742189
- PTGDR up-regulates the activity of GNAL by binding. PMID 31160049
- PTGDR up-regulates the activity of GNAS by binding. PMID 31160049, PMID 37742189